Flavonoid biosynthesis in an organism that the file does not name
Subsystem of OptFlux repository model iCyc792, a genome-scale metabolic model of an organism that the file does not name. It holds 7 reactions and 2 genes.
The model file names no subsystems; reactions are grouped by the subsystem or pathway that their identifiers have in BiGG, VMH, KEGG or MetaCyc, so a group may be only a fragment of its pathway.

reaction | equation | compartment | EC | gene rule | PMID
(2S)-flavan-4-ol:NADP+ 4-oxidoreductase | H+ + NADPH + Naringenin <-> NADP + Apiforol | cytosol | 1.1.1.219 | PCC7424_2985 or PCC7424_3275 | -
leucodelphinidin:NADP+ 4-oxidoreductase | NADP + Leucodelphinidin <-> H+ + NADPH + Ampelopsin | cytosol | 1.1.1.219 | PCC7424_2985 or PCC7424_3275 | -
(2S)-flavan-4-ol:NADP+ 4-oxidoreductase | NADP + Luteoforol <-> H+ + NADPH + Eriodictyol | cytosol | 1.1.1.219 | PCC7424_2985 or PCC7424_3275 | -
leucocyanidin:NADP+ 4-oxidoreductase | NADP + Resivit <-> H+ + NADPH + Taxifolin | cytosol | 1.1.1.219 | PCC7424_2985 or PCC7424_3275 | -
cis-3,4-leucopelargonidin:NADP+ 4-oxidoreductase | NADP + cis-3,4-Leucopelargonidin <-> H+ + NADPH + Aromadendrin | cytosol | 1.1.1.219 | PCC7424_2985 or PCC7424_3275 | -
5-deoxyleucopelargonidin:NADP+ 4-oxidoreductase | NADP + 5-Deoxyleucopelargonidin <-> H+ + NADPH + Garbanzol | cytosol | 1.1.1.219 | PCC7424_2985 or PCC7424_3275 | -
5-deoxyleucocyanidin:NADP+ 4-oxidoreductase | NADP + Fisetinin-3,4-diol <-> H+ + NADPH + Fustin | cytosol | 1.1.1.219 | PCC7424_2985 or PCC7424_3275 | -

Genes: PCC7424_2985, PCC7424_3275